(5Z)-hexadecenoyl-CoA + oxidized [electron-transfer flavoprotein] + H(+) = (2E,5Z)-hexadecadienoyl-CoA + reduced [electron-transfer flavoprotein]
Rhea reaction RHEA:83387

Participants:
- (5Z)-hexadecenoyl-CoA [(5Z)-hexadec-5-enoyl-CoA(4−)]: CHEBI:232908; formula C37H60N7O17P3S, charge -4; SMILES CCCCCCCCCC/C=C\CCCC(=O)SCCNC(=O)CCNC(=O)[C@H](O)C(C)(C)COP(=O)([O-])OP(=O)([O-])OC[C@H]1O[C@@H](n2cnc3c(N)ncnc32)[C@H](O)[C@@H]1OP(=O)([O-])[O-]
- oxidized [electron-transfer flavoprotein]: GENERIC:10685; reactive part FAD (CHEBI:57692)
- H(+) [hydron]: CHEBI:15378; formula H, charge 1; SMILES [H+]
- (2E,5Z)-hexadecadienoyl-CoA [(2E,5Z)-hexadecadi-2,5-enoyl-CoA(4−)]: CHEBI:232910; formula C37H58N7O17P3S, charge -4; SMILES CCCCCCCCCC/C=C\C/C=C/C(=O)SCCNC(=O)CCNC(=O)[C@H](O)C(C)(C)COP(=O)([O-])OP(=O)([O-])OC[C@H]1O[C@@H](n2cnc3c(N)ncnc32)[C@H](O)[C@@H]1OP(=O)([O-])[O-]
- reduced [electron-transfer flavoprotein]: GENERIC:10686; reactive part FADH2 (CHEBI:58307)
Reaction SMILES (left to right): CCCCCCCCCC/C=C\CCCC(=O)SCCNC(=O)CCNC(=O)[C@H](O)C(C)(C)COP(=O)([O-])OP(=O)([O-])OC[C@H]1O[C@@H](N2C=NC3=C2N=CN=C3N)[C@H](O)[C@@H]1OP(=O)([O-])[O-].CC1=CC2=C(C=C1C)N(C[C@H](O)[C@H](O)[C@H](O)COP(=O)([O-])OP(=O)([O-])OC[C@H]1O[C@@H](N3C=NC4=C3N=CN=C4N)[C@H](O)[C@@H]1O)C1=NC(=O)[N-]C(=O)C1=N2.[H+]>>CCCCCCCCCC/C=C\C/C=C/C(=O)SCCNC(=O)CCNC(=O)[C@H](O)C(C)(C)COP(=O)([O-])OP(=O)([O-])OC[C@H]1O[C@@H](N2C=NC3=C2N=CN=C3N)[C@H](O)[C@@H]1OP(=O)([O-])[O-].CC1=CC2=C(C=C1C)N(C[C@H](O)[C@H](O)[C@H](O)COP(=O)([O-])OP(=O)([O-])OC[C@H]1O[C@@H](N3C=NC4=C3N=CN=C4N)[C@H](O)[C@@H]1O)C1=C(N2)C(=O)NC(=O)N1
Status: preliminary, chemically balanced.
Gene Ontology function: GO:0004466 long-chain fatty acyl-CoA dehydrogenase activity
Comment: Inferred from experimental evidence in parent RHEA:17721.
Specific form of: a long-chain 2,3-saturated fatty acyl-CoA + oxidized [electron-transfer flavoprotein] + H(+) = a long-chain (2E)-enoyl-CoA + reduced [electron-transfer flavoprotein] (RHEA:17721)

Enzymes curated in Swiss-Prot (13 proteins, 6 organisms):
- Bos taurus (Bovine): ACADVL, Very long-chain specific acyl-CoA dehydrogenase, mitochondrial (P48818; physiological direction left-to-right; by similarity)
- Homo sapiens (Human): ACADL, Long-chain specific acyl-CoA dehydrogenase, mitochondrial (P28330; physiological direction left-to-right; curator inference; PMID:17564966); ACADVL, Very long-chain acyl-CoA dehydrogenase, mitochondrial (P49748; physiological direction left-to-right; curator inference; PMID:17564966); ACAD9, Complex I assembly factor ACAD9, mitochondrial (Q9H845; physiological direction left-to-right; curator inference; PMID:16020546, PMID:17564966)
- Macaca fascicularis (Crab-eating macaque) (Cynomolgus monkey): ACADL, Long-chain specific acyl-CoA dehydrogenase, mitochondrial (Q60HI0; physiological direction left-to-right; by similarity); ACADVL, Very long-chain specific acyl-CoA dehydrogenase, mitochondrial (Q8HXY7; physiological direction left-to-right; by similarity)
- Mus musculus (Mouse): Acadvl, Very long-chain specific acyl-CoA dehydrogenase, mitochondrial (P50544; physiological direction left-to-right; by similarity); Acadl, Long-chain specific acyl-CoA dehydrogenase, mitochondrial (P51174; physiological direction left-to-right; by similarity); Acad9, Complex I assembly factor ACAD9, mitochondrial (Q8JZN5; physiological direction left-to-right; by similarity)
- Rattus norvegicus (Rat): Acad9, Complex I assembly factor ACAD9, mitochondrial (B1WC61; physiological direction left-to-right; by similarity); Acadl, Long-chain specific acyl-CoA dehydrogenase, mitochondrial (P15650; physiological direction left-to-right; by similarity); Acadvl, Very long-chain specific acyl-CoA dehydrogenase, mitochondrial (P45953; physiological direction left-to-right; by similarity)
- Sus scrofa (Pig): ACADL, Long-chain specific acyl-CoA dehydrogenase, mitochondrial (P79274; physiological direction left-to-right; by similarity)

Literature: PMID:26474213
